Mir666 (MGI:MGI:3629901)
Organism: Mus musculus
Type: Gene Ontology causal activity model

Annotated activities:
- Mir666 acts causally upstream of or within cellular response to phenylalanine [expression pattern: PMID 26822703]